One subsystem of iECW_1372, a genome-scale metabolic model of Escherichia coli W: 7 reactions.

Boundary reactions, cytosol, leaves the system: P-Cresol; 5'-deoxyribose; Aminoacetaldehyde; S-Adenosyl-4-methylthio-2-oxobutanoate; (2R,4S)-2-methyl-2,3,3,4-tetrahydroxytetrahydrofuran; Oxamate.
Boundary reactions, periplasm, leaves the system: 2 3 2'3' Tetrakis beta hydroxymyristoyl D glucosaminyl 1 6 beta D glucosamine 1 4' bisphosphate.

Subsystem: Intracellular demand